Possible Homo sapiens genes, matched automatically to the figure's text: IL1R1, TLR4, NLRP3, MT-CO2

Caption: Schematic representation of high glucose-induced effects and resveratrol-mediated glioprotection in astroglial cells. High glucose levels induced a pro-inflammatory response, characterized by increased cytokine release, likely driven by activation of the NFκB pathway. Furthermore, upregulated expression of neuroinflammation-related genes, including those encoding TNF-α, IL-1β, NLRP3, COX2, and iNOS, was observed. High glucose also increased the expression of genes encoding membrane receptors such as TLR4, TNFR1, and IL1R1, which can further activate NFκB, amplifying the inflammatory process. Metabolic changes were also observed, including enhanced uptake of glucose and glutamate, along with increased lactate production. When cells were incubated in high glucose medium in the presence of resveratrol, the inflammatory response was notably prevented, possibly through activation of Nrf2 and PGC-1α. Under basal conditions, resveratrol also increased HO-1 expression that, along with Nrf2, may counteract NFκB-driven inflammation. Created in BioRender. Bobermin, L. (2025) https://BioRender.com/hwdl4gj (accessed on 8 September 2025)
Paper: Resveratrol Mitigates High Glucose-Induced Inflammation in Astroglial Cells. Vanessa Sovrani, et al. Metabolites. 2025 Dec;15(12). PMC12735305, F5
Pathway figure: High glucose-induced effects and resveratrol-mediated glioprotection in astroglial cells
